phycourobilin biosynthesis (MetaCyc pathway)

7 reactions in ModelSEED biochemistry, ordered through shared intermediates.

1. (3Z)-Phycoerythrobilin + Oxidized-ferredoxins <=> 2 H+ + 15,16-Dihydrobiliverdin + Reduced-ferredoxins
  phycoerythrobilin:ferredoxin oxidoreductase, rxn17228; EC 1.3.7.3
2. 15,16-Dihydrobiliverdin <=> Biliverdin + Reduced-ferredoxins
  15,16-dihydrobiliverdin:ferredoxin oxidoreductase, rxn17227; EC 1.3.7.2
3. Alpha-R-phycocyanin-V-PUB <=> L-Cysteine-Desulfurases + (2R,3E)-phycoerythrobilin
  unnamed reaction, rxn40865; EC 4.4.1.33
4. (3Z)-Phycoerythrobilin <=> (2R,3E)-phycoerythrobilin
  unnamed reaction, rxn46726; dG'0 0.0 +/- 0.0 kcal/mol (eQuilibrator)
5. 3 O2 + Heme + 9 H+ + 6 Reduced-ferredoxins <=> 3 H2O + CO + Biliverdin + Fe+2 + 6 Oxidized-ferredoxins
  unnamed reaction, rxn42901; EC 1.14.15.20
6. (3Z)-Phycoerythrobilin + 2 Oxidized-ferredoxins <=> 2 H+ + 15,16-Dihydrobiliverdin + 2 Reduced-ferredoxins
  unnamed reaction, rxn43510; EC 1.3.7.3
7. 15,16-Dihydrobiliverdin + 2 Oxidized-ferredoxins <=> 2 H+ + Biliverdin + 2 Reduced-ferredoxins
  unnamed reaction, rxn44868; EC 1.3.7.2

Classes: Cofactor, Prosthetic Group, Electron Carrier, and Vitamin Biosynthesis

Contains: heme degradation II; phycoerythrobilin biosynthesis I